# NEXT complex, TENT4B-ZCCHC7 variant
Type: complex
Organism: Homo sapiens
Identifier: SIGNOR-C605
Members: MTREX, ZCCHC7, TENT4B

Curated causal relations that act on it:
MTREX (Exosome RNA helicase MTR4) is a component of NEXT complex, TENT4B-ZCCHC7 variant (complex).
  Evidence (PMID 21855801; Homo sapiens): We identify the trimeric Nuclear Exosome Targeting (NEXT) complex, containing hMTR4, the Zn-knuckle protein ZCCHC8, and the putative RNA binding protein RBM7. ZCCHC8 and RBM7 are excluded from nucleoli, and consistently NEXT is specifically required for the exosomal degradation of promoter upstream transcripts (PROMPTs).

TENT4B (Terminal nucleotidyltransferase 4B) is a component of NEXT complex, TENT4B-ZCCHC7 variant (complex).
  Evidence (PMID 21855801; Homo sapiens): We identify the trimeric Nuclear Exosome Targeting (NEXT) complex, containing hMTR4, the Zn-knuckle protein ZCCHC8, and the putative RNA binding protein RBM7. ZCCHC8 and RBM7 are excluded from nucleoli, and consistently NEXT is specifically required for the exosomal degradation of promoter upstream transcripts (PROMPTs).

ZCCHC7 (Zinc finger CCHC domain-containing protein 7) is a component of NEXT complex, TENT4B-ZCCHC7 variant (complex).
  Evidence (PMID 21855801; Homo sapiens): We identify the trimeric Nuclear Exosome Targeting (NEXT) complex, containing hMTR4, the Zn-knuckle protein ZCCHC8, and the putative RNA binding protein RBM7. ZCCHC8 and RBM7 are excluded from nucleoli, and consistently NEXT is specifically required for the exosomal degradation of promoter upstream transcripts (PROMPTs).